Organism: Yersinia pseudotuberculosis serotype O:1b (strain IP 31758)

Sub-pathway: heme O from protoheme
Step 1 of 1: Protoheme IX farnesyltransferase, gene cyoE (YpsIP31758_3102), UniProt A7FLD4, EC 2.5.1.141
  heme b + (2E,6E)-farnesyl diphosphate + H2O = Fe(II)-heme o + diphosphate [RHEA:28070]
  Location: Cell inner membrane; Multi-pass membrane protein
  Evidence for the pathway: by sequence model

Pathway: heme O biosynthesis (porphyrin-containing compound metabolism) in Yersinia pseudotuberculosis serotype O:1b (strain IP 31758).
